Curated chemical-gene interactions, Comparative Toxicogenomics Database
Organism: Mus musculus

Interactions in context:
- the compound inhibits the reaction [APP protein modified form results in decreased expression of CHRNA7 protein] (PMID 25881725)
- methyllycaconitine inhibits the reaction [the compound inhibits the reaction [APP protein modified form results in decreased expression of CHRNA7 protein]] (PMID 25881725)

Effects on cell and tissue processes:
- the compound inhibits the reaction [Scopolamine results in decreased neuron projection development], in Neurons, Cell Line, Tumor (PMID 27346436)
- the compound inhibits the reaction [APP protein modified form results in increased positive regulation of protein homooligomerization], in Neural Stem Cells, Cell Line, Tumor (PMID 29545167)
- [Naproxen binds to the compound] which results in decreased response to toxic substance, in Ear, Skin (PMID 21319177)
- [[Naproxen binds to the compound] which results in decreased response to toxic substance] which results in decreased susceptibility to 2-chloroethyl ethyl sulfide, in Ear, Skin (PMID 21319177)

Compound: Galantamine (MeSH D005702)
